MNXR200706: reaction in the MetaNetX namespace

Reaction: N,N',N''-triacetylchitotriose (MNXM729565) [side 1] = N,N',N''-triacetylchitotriose (MNXM729565) [side 2]
Mass and charge balanced. Transport between compartments.
Compounds:
- N,N',N''-triacetylchitotriose (MNXM729565; chebi:143141), C24H41N3O16, charge 0, SMILES CC(=O)N[C@H]1[C@H](O[C@H]2[C@H](O)[C@@H](NC(C)=O)C(O)O[C@@H]2CO)O[C@H](CO)[C@@H](O[C@@H]2O[C@H](CO)[C@@H](O)[C@H](O)[C@H]2NC(C)=O)[C@@H]1O

The same reaction in each source database:
- MetaCyc TRANS-RXN-481: N,N',N''-triacetylchitotriose [outside] => N,N',N''-triacetylchitotriose [inside]
